L-Glutamate
KEGG compound C00025
Also called: L-Glutamic acid; L-Glutaminic acid; Glutamate

Properties:
- Formula: C5H9NO4
- Exact mass: 147.0532
- Mol weight: 147.13

Reactions:
- 2 L-Glutamate + 2 Oxidized ferredoxin <=> L-Glutamine + 2-Oxoglutarate + 2 Reduced ferredoxin + 2 H+ (R00021, EC 1.4.7.1)
- 2 L-Glutamate + NAD+ <=> L-Glutamine + 2-Oxoglutarate + NADH + H+ (R00093, EC 1.4.1.14)
- 2 L-Glutamate + NADP+ <=> L-Glutamine + 2-Oxoglutarate + NADPH + H+ (R00114, EC 1.4.1.13)
- ATP + L-Glutamate <=> ADP + L-Glutamyl 5-phosphate (R00239, EC 2.7.2.11)
- L-Glutamate + NAD+ + H2O <=> 2-Oxoglutarate + Ammonia + NADH + H+ (R00243, EC 1.4.1.14, 1.4.1.2)
- L-Glutamate 5-semialdehyde + NAD+ + H2O <=> L-Glutamate + NADH + H+ (R00245, EC 1.2.1.88)
- L-Glutamate + NADP+ + H2O <=> 2-Oxoglutarate + Ammonia + NADPH + H+ (R00248, EC 1.4.1.13, 1.4.1.3)
- L-Glutamate + Oxygen + H2O <=> 2-Oxoglutarate + Ammonia + Hydrogen peroxide (R00250, EC 1.4.3.11)
- ATP + 5-Oxoproline + 2 H2O <=> ADP + Orthophosphate + L-Glutamate (R00251, EC 3.5.2.9)
- ATP + L-Glutamate + Ammonia <=> ADP + Orthophosphate + L-Glutamine (R00253, EC 6.3.1.2)
- L-Glutamate + Ammonia + CO2 <=> N-Carbamyl-L-glutamate + H2O (R00254, EC 3.5.1.87)
- L-Glutamine + H2O <=> L-Glutamate + Ammonia (R00256, EC 1.4.1.13, 1.4.1.14)
- ATP + Deamino-NAD+ + L-Glutamine + H2O <=> AMP + Diphosphate + NAD+ + L-Glutamate (R00257, EC 6.3.5.1)
- L-Alanine + 2-Oxoglutarate <=> Pyruvate + L-Glutamate (R00258, EC 2.6.1.2)
- Acetyl-CoA + L-Glutamate <=> CoA + N-Acetyl-L-glutamate (R00259, EC 2.3.1.1)
- L-Glutamate <=> D-Glutamate (R00260, EC 5.1.1.3)
- L-Glutamate <=> 4-Aminobutanoate + CO2 (R00261, EC 4.1.1.15)
- L-threo-3-Methylaspartate <=> L-Glutamate (R00262, EC 5.4.99.1)
- L-Glutamate <=> Poly-gamma-D-glutamate (R00263)
- L-Aspartate + 2-Oxoglutarate <=> Oxaloacetate + L-Glutamate (R00355, EC 2.6.1.1)
- Glycine + 2-Oxoglutarate <=> Glyoxylate + L-Glutamate (R00372, EC 2.6.1.4, 2.6.1.44)
- N-Succinyl-L-glutamate + H2O <=> L-Glutamate + Succinate (R00411, EC 3.5.1.96)
- L-Lysine + 2-Oxoglutarate <=> L-2-Aminoadipate 6-semialdehyde + L-Glutamate (R00457, EC 2.6.1.36)
- Glutathione + H2O <=> Cys-Gly + L-Glutamate (R00494, EC 3.4.19.13)
- N-Formyl-L-glutamate + H2O <=> Formate + L-Glutamate (R00525, EC 3.5.1.68)
- ATP + UTP + L-Glutamine + H2O <=> ADP + Orthophosphate + CTP + L-Glutamate (R00573, EC 6.3.4.2)
- 2 ATP + L-Glutamine + HCO3- + H2O <=> 2 ADP + Orthophosphate + L-Glutamate + Carbamoyl phosphate (R00575, EC 6.3.5.5)
- ATP + L-Aspartate + L-Glutamine + H2O <=> AMP + Diphosphate + L-Asparagine + L-Glutamate (R00578, EC 6.3.5.4)
- N-Methyl-L-glutamate + Acceptor + H2O <=> L-Glutamate + Formaldehyde + Reduced acceptor (R00609, EC 1.5.99.5)
- L-Ornithine + 2-Oxoglutarate <=> L-Glutamate 5-semialdehyde + L-Glutamate (R00667, EC 2.6.1.13)
- L-Ornithine + 2-Oxoglutarate <=> Delta1-Pyrroline-5-carboxylate + L-Glutamate + H2O (R00668, EC 2.6.1.13)
- L-Tryptophan + 2-Oxoglutarate <=> Indolepyruvate + L-Glutamate (R00684, EC 2.6.1.27)
- L-Phenylalanine + 2-Oxoglutarate <=> Phenylpyruvate + L-Glutamate (R00694, EC 2.6.1.1, 2.6.1.5)
- (S)-1-Pyrroline-5-carboxylate + NAD+ + 2 H2O <=> L-Glutamate + NADH + H+ (R00707, EC 1.2.1.88)
- (S)-1-Pyrroline-5-carboxylate + NADP+ + 2 H2O <=> L-Glutamate + NADPH + H+ (R00708, EC 1.2.1.88)
- L-Tyrosine + 2-Oxoglutarate <=> 3-(4-Hydroxyphenyl)pyruvate + L-Glutamate (R00734, EC 2.6.1.1, 2.6.1.5)
- L-Glutamine + D-Fructose 6-phosphate <=> L-Glutamate + D-Glucosamine 6-phosphate (R00768, EC 2.6.1.16)
- ATP + L-Glutamate + L-Cysteine <=> ADP + Orthophosphate + gamma-L-Glutamyl-L-cysteine (R00894, EC 6.3.2.2)
- L-Cysteine + 2-Oxoglutarate <=> Mercaptopyruvate + L-Glutamate (R00895, EC 2.6.1.1, 2.6.1.3)
- beta-Alanine + 2-Oxoglutarate <=> 3-Oxopropanoate + L-Glutamate (R00908, EC 2.6.1.120, 2.6.1.19)
- ATP + Tetrahydrofolate + L-Glutamate <=> ADP + Orthophosphate + THF-L-glutamate (R00942, EC 6.3.2.17)
- Chorismate + L-Glutamine <=> Anthranilate + Pyruvate + L-Glutamate (R00986, EC 4.1.3.27)
- 5-Phosphoribosylamine + Diphosphate + L-Glutamate <=> L-Glutamine + 5-Phospho-alpha-D-ribose 1-diphosphate + H2O (R01072, EC 2.4.2.14)
- L-Leucine + 2-Oxoglutarate <=> 4-Methyl-2-oxopentanoate + L-Glutamate (R01090, EC 2.6.1.42, 2.6.1.6)
- Putrescine + 2-Oxoglutarate <=> 4-Aminobutyraldehyde + L-Glutamate (R01155, EC 2.6.1.29, 2.6.1.82)
- L-Histidine + 2-Oxoglutarate <=> Imidazol-5-yl-pyruvate + L-Glutamate (R01161, EC 2.6.1.38)
- L-Valine + 2-Oxoglutarate <=> 3-Methyl-2-oxobutanoic acid + L-Glutamate (R01214, EC 2.6.1.42, 2.6.1.6)
- ATP + Xanthosine 5'-phosphate + L-Glutamine + H2O <=> AMP + Diphosphate + GMP + L-Glutamate (R01231, EC 6.3.5.2)
- 2-Oxo acid + L-Glutamate <=> alpha-Amino acid + 2-Oxoglutarate (R01339)
- ATP + L-Glutamate + Methylamine <=> ADP + Orthophosphate + N5-Methyl-L-glutamine (R01585, EC 6.3.4.12)
- Methylamine + L-Glutamate <=> Ammonia + N-Methyl-L-glutamate (R01586, EC 2.1.1.21)
- 4-Aminobutanoate + 2-Oxoglutarate <=> Succinate semialdehyde + L-Glutamate (R01648, EC 2.6.1.19)
- ATP + 10-Formyltetrahydrofolate + L-Glutamate <=> ADP + Orthophosphate + (6R)-10-Formyltetrahydropteroyldiglutamate (R01654, EC 6.3.2.12, 6.3.2.17)
- Taurine + 2-Oxoglutarate <=> Sulfoacetaldehyde + L-Glutamate (R01684, EC 2.6.1.55)
- Chorismate + L-Glutamine <=> 4-Amino-4-deoxychorismate + L-Glutamate (R01716, EC 2.6.1.85)
- L-2-Aminoadipate + 2-Oxoglutarate <=> 2-Oxoadipate + L-Glutamate (R01939, EC 2.6.1.39)
- L-Kynurenine + 2-Oxoglutarate <=> 4-(2-Aminophenyl)-2,4-dioxobutanoate + L-Glutamate (R01956, EC 2.6.1.7)
- N-Long-chain-fatty-acyl-L-glutamate + H2O <=> Long-chain carboxylate + L-Glutamate (R02040, EC 3.5.1.55)
- 3,4-Dihydroxy-L-phenylalanine + 2-Oxoglutarate <=> 3-(3,4-Dihydroxyphenyl)pyruvate + L-Glutamate (R02077, EC 2.6.1.49)
- L-Isoleucine + 2-Oxoglutarate <=> (S)-3-Methyl-2-oxopentanoic acid + L-Glutamate (R02199, EC 2.6.1.42)
- ATP + Dihydropteroate + L-Glutamate <=> ADP + Orthophosphate + Dihydrofolate (R02237, EC 6.3.2.12, 6.3.2.17)
- 5-Aminopentanoate + 2-Oxoglutarate <=> 5-Oxopentanoate + L-Glutamate (R02274, EC 2.6.1.48)
- N-Acetylornithine + L-Glutamate <=> L-Ornithine + N-Acetyl-L-glutamate (R02282, EC 2.3.1.35)
- N-Acetylornithine + 2-Oxoglutarate <=> N-Acetyl-L-glutamate 5-semialdehyde + L-Glutamate (R02283, EC 2.6.1.11)
- N-Formimino-L-glutamate + H2O <=> L-Glutamate + Formamide (R02285, EC 3.5.3.8)
- 5-Formiminotetrahydrofolate + L-Glutamate <=> Tetrahydrofolate + N-Formimino-L-glutamate (R02287, EC 2.1.2.5)
- N6-(L-1,3-Dicarboxypropyl)-L-lysine + NAD+ + H2O <=> L-Glutamate + L-2-Aminoadipate 6-semialdehyde + NADH + H+ (R02313, EC 1.5.1.9)
- N6-(L-1,3-Dicarboxypropyl)-L-lysine + NADP+ + H2O <=> L-Glutamate + L-2-Aminoadipate 6-semialdehyde + NADPH + H+ (R02315, EC 1.5.1.10)
- L-Cysteate + 2-Oxoglutarate <=> 3-Sulfopyruvate + L-Glutamate (R02433, EC 2.6.1.1)
- 3-Sulfino-L-alanine + 2-Oxoglutarate <=> 3-Sulfinylpyruvate + L-Glutamate (R02619, EC 2.6.1.1)
- 5-Hydroxy-L-tryptophan + 2-Oxoglutarate <=> 5-Hydroxyindolepyruvate + L-Glutamate (R02700, EC 2.6.1.27)
- dTDP-4-acetamido-4,6-dideoxy-D-glucose + 2-Oxoglutarate + CoA <=> dTDP-4-oxo-6-deoxy-D-glucose + L-Glutamate + Acetyl-CoA (R02772, EC 2.6.1.33)
- dTDP-4-amino-4,6-dideoxy-D-glucose + 2-Oxoglutarate <=> dTDP-4-oxo-6-deoxy-D-glucose + L-Glutamate (R02773, EC 2.6.1.33)
- ATP + L-Glutamate + Ethylamine <=> ADP + Orthophosphate + N5-Ethyl-L-glutamine (R02929, EC 6.3.1.6)
- N5-Ethyl-L-glutamine + H2O <=> L-Glutamate + Ethylamine (R02930, EC 3.5.1.65)
- L-Norleucine + 2-Oxoglutarate <=> 2-Oxohexanoic acid + L-Glutamate (R03053, EC 2.6.1.67)
- Aromatic amino acid + 2-Oxoglutarate <=> Aromatic oxo acid + L-Glutamate (R03120, EC 2.6.1.57)
- Folinic acid + L-Glutamate <=> Tetrahydrofolate + N-Formyl-L-glutamate (R03189, EC 2.1.2.5)
- 3,5-Diiodo-L-tyrosine + 2-Oxoglutarate <=> 3,5-Diiodo-4-hydroxyphenylpyruvate + L-Glutamate (R03207, EC 2.6.1.24)
- L-Histidinol phosphate + 2-Oxoglutarate <=> 3-(Imidazol-4-yl)-2-oxopropyl phosphate + L-Glutamate (R03243, EC 2.6.1.9)
- 4-Hydroxy-L-glutamate + 2-Oxoglutarate <=> 4-Hydroxy-2-oxoglutarate + L-Glutamate (R03266, EC 2.6.1.23)
- ATP + L-Glutamate + tRNA(Gln) <=> AMP + Diphosphate + L-Glutamyl-tRNA(Gln) (R03651, EC 6.1.1.24)
- Glutaminyl-tRNA + L-Glutamate + Orthophosphate + ADP <=> L-Glutamyl-tRNA(Gln) + L-Glutamine + ATP + H2O (R03905, EC 6.3.5.7)
- R-S-Glutathione + H2O <=> R-S-Cysteinylglycine + L-Glutamate (R03916, EC 2.3.2.2)
- Triiodothyronine + 2-Oxoglutarate <=> 3,5,3'-Triiodothyropyruvate + L-Glutamate (R03952, EC 2.6.1.26)
- 3-Cyano-L-alanine + L-Glutamate <=> gamma-Glutamyl-beta-cyanoalanine + H2O (R03970, EC 2.3.2.2)
- 3-Aminopropiononitrile + L-Glutamate <=> gamma-Glutamyl-beta-aminopropiononitrile + H2O (R03971, EC 2.3.2.2)
- 6-Acetamido-3-aminohexanoate + 2-Oxoglutarate <=> 6-Acetamido-3-oxohexanoate + L-Glutamate (R04028, EC 2.6.1.65)
- N6-Acetyl-L-lysine + 2-Oxoglutarate <=> 6-Acetamido-2-oxohexanoate + L-Glutamate (R04029, EC 2.6.1.65)
- 3-Phosphonopyruvate + L-Glutamate <=> 2-Amino-3-phosphonopropanoate + 2-Oxoglutarate (R04051, EC 2.6.1.-)
- 3-Hydroxy-L-kynurenine + 2-Oxoglutarate <=> 4-(2-Amino-3-hydroxyphenyl)-2,4-dioxobutanoate + L-Glutamate (R04171, EC 2.6.1.7)
- O-Phospho-L-serine + 2-Oxoglutarate <=> 3-Phosphonooxypyruvate + L-Glutamate (R04173, EC 2.6.1.52)
- L-3-Aminoisobutanoate + 2-Oxoglutarate <=> (S)-Methylmalonate semialdehyde + L-Glutamate (R04188, EC 2.6.1.22)
- L-Asparaginyl-tRNA(Asn) + L-Glutamate + Orthophosphate + ADP <=> L-Aspartyl-tRNA(Asn) + L-Glutamine + ATP + H2O (R04212, EC 6.3.5.6)
- N2-Succinyl-L-ornithine + 2-Oxoglutarate <=> N-Succinyl-L-glutamate 5-semialdehyde + L-Glutamate (R04217, EC 2.6.1.81)
- D-4-Hydroxyphenylglycine + 2-Oxoglutarate <=> 4-Hydroxyphenylglyoxylate + L-Glutamate (R04234, EC 2.6.1.72)
- ATP + THF-polyglutamate(n) + L-Glutamate <=> ADP + Orthophosphate + THF-polyglutamate(n+1) (R04241, EC 6.3.2.17)
- THF-polyglutamate + (n-1) H2O <=> Tetrahydrofolate + (n-1) L-Glutamate (R04242, EC 3.4.19.9)
- L-threo-3-Methylaspartate + 2-Oxoglutarate <=> Methyloxaloacetate + L-Glutamate (R04269)
- S-(4-Bromophenyl)-L-cysteine + 2-Oxoglutarate <=> 3-[(4-Bromophenyl)sulfanyl]-2-oxopropanoate + L-Glutamate (R04338, EC 2.6.1.75)
- dTDP-4-amino-4,6-dideoxy-D-galactose + 2-Oxoglutarate <=> dTDP-4-oxo-6-deoxy-D-glucose + L-Glutamate (R04438, EC 2.6.1.59)
- ATP + 5'-Phosphoribosyl-N-formylglycinamide + L-Glutamine + H2O <=> ADP + Orthophosphate + 2-(Formamido)-N1-(5'-phosphoribosyl)acetamidine + L-Glutamate (R04463, EC 6.3.5.3)
- N6-Acetyl-LL-2,6-diaminoheptanedioate + 2-Oxoglutarate <=> N-Acetyl-L-2-amino-6-oxopimelate + L-Glutamate (R04467, EC 2.6.1.-)
- N-Succinyl-LL-2,6-diaminoheptanedioate + 2-Oxoglutarate <=> N-Succinyl-2-L-amino-6-oxoheptanedioate + L-Glutamate (R04475, EC 2.6.1.17)
- UDP-2-acetamido-4-amino-2,4,6-trideoxy-alpha-D-glucose + 2-Oxoglutarate <=> UDP-2-acetamido-4-dehydro-2,6-dideoxyglucose + L-Glutamate (R04529, EC 2.6.1.34)
- N-(5'-Phospho-D-1'-ribulosylformimino)-5-amino-1-(5''-phospho-D-ribosyl)-4-imidazolecarboxamide + L-Glutamine <=> D-erythro-1-(Imidazol-4-yl)glycerol 3-phosphate + 1-(5'-Phosphoribosyl)-5-amino-4-imidazolecarboxamide + L-Glutamate (R04558, EC 4.3.2.10)
- L-Glutamate + 4-Hydroxyphenylacetyl-CoA <=> CoA + 4-Hydroxyphenylacetylglutamic acid (R04776, EC 2.3.1.14)
- L-erythro-4-Hydroxyglutamate + 2-Oxoglutarate <=> (4R)-4-Hydroxy-2-oxoglutarate + L-Glutamate (R05052, EC 2.6.1.1, 2.6.1.23)
- O-Phospho-4-hydroxy-L-threonine + 2-Oxoglutarate <=> 2-Oxo-3-hydroxy-4-phosphobutanoate + L-Glutamate (R05085, EC 2.6.1.52)
- n-1 ATP + (6R)-10-Formyltetrahydropteroyldiglutamate + n-1 L-Glutamate <=> n-1 ADP + n-1 Orthophosphate + 10-Formyltetrahydrofolylpolyglutamate (R05197, EC 6.3.2.17)
- Leukotriene E4 + L-Glutamate <=> Leukotriene F4 + H2O (R05207, EC 2.3.2.-)
- Hydrogenobyrinate + 2 L-Glutamine + 2 ATP + 2 H2O <=> Hydrogenobyrinate a,c diamide + 2 Orthophosphate + 2 L-Glutamate + 2 ADP (R05224, EC 6.3.5.9)
- Adenosyl cobyrinate a,c diamide + 4 L-Glutamine + 4 ATP + 4 H2O <=> Adenosyl cobyrinate hexaamide + 4 L-Glutamate + 4 Orthophosphate + 4 ADP (R05225, EC 6.3.5.10)
- 6-Aminohexanoate + 2-Oxoglutarate <=> Adipate semialdehyde + L-Glutamate (R05507, EC 2.6.1.116)
- tRNA(Glu) + L-Glutamate + ATP <=> L-Glutamyl-tRNA(Glu) + Diphosphate + AMP (R05578, EC 6.1.1.17, 6.1.1.24)
- Cobyrinate + 2 L-Glutamine + 2 ATP + 2 H2O <=> Cob(II)yrinate a,c diamide + 2 L-Glutamate + 2 ADP + 2 Orthophosphate (R05815, EC 6.3.5.11)
- dTDP-3-oxo-6-deoxy-D-glucose + L-Glutamate <=> dTDP-3-amino-3,6-dideoxy-D-glucose + 2-Oxoglutarate (R06423, EC 2.6.1.89)
- dTDP-3-oxo-4,6-dideoxy-D-glucose + L-Glutamate <=> dTDP-3-amino-3,4,6-trideoxy-D-glucose + 2-Oxoglutarate (R06426, EC 2.6.1.106)
- UDP-3-ketoglucose + L-Glutamate <=> UDP-kanosamine + 2-Oxoglutarate (R06586, EC 2.6.1.-)
- dTDP-3,4-dioxo-2,6-dideoxy-D-glucose + L-Glutamate <=> dTDP-3-amino-2,3,6-trideoxy-4-keto-D-glucose + 2-Oxoglutarate (R06631, EC 2.6.1.-)
- 3,5-Dihydroxy-phenylglycine + 2-Oxoglutarate <=> 3,5-Dihydroxyphenylglyoxylate + L-Glutamate (R06634, EC 2.6.1.103)
- L-Glutamate + L-Aspartate 4-semialdehyde <=> 2-Oxoglutarate + L-2,4-Diaminobutanoate (R06977, EC 2.6.1.76)
- alpha,omega-Diamine + 2-Oxoglutarate <=> omega-Aminoaldehyde + L-Glutamate (R07275, EC 2.6.1.29)
- L-Arogenate + 2-Oxoglutarate <=> Prephenate + L-Glutamate (R07276, EC 2.6.1.79)
- Nicotianamine + 2-Oxoglutarate <=> 3''-Deamino-3''-oxonicotianamine + L-Glutamate (R07277, EC 2.6.1.80)
- 4-Methylthio-2-oxobutanoic acid + L-Glutamate <=> L-Methionine + 2-Oxoglutarate (R07396, EC 2.6.1.5, 2.6.1.57)
- ATP + L-Glutamate + Putrescine <=> ADP + Orthophosphate + gamma-L-Glutamylputrescine (R07414, EC 6.3.1.11)
- 4-(L-gamma-Glutamylamino)butanoate + H2O <=> 4-Aminobutanoate + L-Glutamate (R07419, EC 3.5.1.94)
- D-Glyceraldehyde 3-phosphate + D-Ribulose 5-phosphate + L-Glutamine <=> Pyridoxal phosphate + L-Glutamate + Orthophosphate + 3 H2O (R07456, EC 4.3.3.6)
- LL-2,6-Diaminoheptanedioate + 2-Oxoglutarate <=> 2,3,4,5-Tetrahydrodipicolinate + L-Glutamate + H2O (R07613, EC 2.6.1.83)
- ATP + L-Glutamate + Histamine <=> Products of ATP breakdown + N(alpha)-gamma-L-Glutamylhistamine (R07643, EC 6.3.2.18)
- UDP-L-Ara4O + L-Glutamate <=> UDP-L-Ara4N + 2-Oxoglutarate (R07659, EC 2.6.1.87)
- 6-Thioxanthine 5'-monophosphate + ATP + L-Glutamine + H2O <=> 6-Thioguanosine monophosphate + AMP + Diphosphate + L-Glutamate (R08244, EC 6.3.5.2)
- Undecaprenyl-diphospho-N-acetylmuramoyl-(N-acetylglucosamine)-L-alanyl-gamma-D-glutamyl-L-lysyl-D-alanyl-D-alanine + L-Glutamine + ATP + H2O <=> Undecaprenyl-diphospho-N-acetylmuramoyl-(N-acetylglucosamine)-L-alanyl-D-isoglutaminyl-L-lysyl-D-alanyl-D-alanine + L-Glutamate + ADP + Orthophosphate (R08855, EC 6.3.5.-)
- Neamine + 2-Oxoglutarate <=> 6'-Dehydro-6'-oxoparomamine + L-Glutamate (R08897, EC 2.6.1.93)
- Neomycin C + 2-Oxoglutarate <=> 6'''-Deamino-6'''-oxoneomycin C + L-Glutamate (R08903, EC 2.6.1.95)
- ATP + L-Glutamate + Acyl-carrier protein <=> ADP + Orthophosphate + gamma-L-Glutamyl-[acp] (R08905, EC 6.2.1.39)
- ATP + L-Glutamate + 4-Aminobutyryl-[acp] <=> ADP + Orthophosphate + 4-(gamma-L-Glutamylamino)butanoyl-[acp] (R08906, EC 6.2.1.39)
- dTDP-4-oxo-2,3,6-trideoxy-D-glucose + L-Glutamate <=> dTDP-4-amino-2,3,4,6-tetradeoxy-D-glucose + 2-Oxoglutarate (R08931, EC 2.6.1.110)
- 2-Amino-2-deoxyisochorismate + L-Glutamate <=> Chorismate + L-Glutamine (R08956, EC 2.6.1.86)
- ATP + Malonyl-CoA + L-Glutamine + H2O <=> AMP + Diphosphate + Malonamoyl-CoA + L-Glutamate (R09195, EC 6.3.5.-)
- Coenzyme F420-0 + GTP + L-Glutamate <=> Coenzyme F420-1 + GDP + Orthophosphate (R09399, EC 6.3.2.31)
- Coenzyme F420-1 + GTP + L-Glutamate <=> Coenzyme F420 + GDP + Orthophosphate (R09400, EC 6.3.2.34)
- ATP + Coenzyme F420 + L-Glutamate <=> ADP + Coenzyme F420-3 + Orthophosphate (R09401, EC 6.3.2.32)
- N6-(L-1,3-Dicarboxypropyl)-L-lysine + H2O + Oxygen <=> L-2-Aminoadipate 6-semialdehyde + L-Glutamate + Hydrogen peroxide (R09495, EC 1.5.3.18)
- ATP + 5,6,7,8-Tetrahydromethanopterin + L-Glutamate <=> ADP + Orthophosphate + Tetrahydrosarcinapterin (R09594, EC 6.3.2.33)
- Cobyrinate + L-Glutamine + ATP + H2O <=> Cobyrinate c-monamide + L-Glutamate + ADP + Orthophosphate (R09598, EC 6.3.5.11)
- Cobyrinate c-monamide + L-Glutamine + ATP + H2O <=> Cob(II)yrinate a,c diamide + L-Glutamate + ADP + Orthophosphate (R09599, EC 6.3.5.11)
- LysW-gamma-L-alpha-aminoadipate 6-semialdehyde + L-Glutamate <=> LysW-gamma-L-lysine + 2-Oxoglutarate (R09778, EC 2.6.1.118)
- dTDP-3-amino-3,6-dideoxy-alpha-D-galactopyranose + 2-Oxoglutarate <=> dTDP-3-dehydro-6-deoxy-alpha-D-galactopyranose + L-Glutamate (R09824, EC 2.6.1.90)
- UDP-4-amino-4,6-dideoxy-N-acetyl-beta-L-altrosamine + 2-Oxoglutarate <=> UDP-2-acetamido-2,6-dideoxy-beta-L-arabino-hexos-4-ulose + L-Glutamate (R09825, EC 2.6.1.92)
- Leukotriene C4 + H2O <=> Leukotriene D4 + L-Glutamate (R09875, EC 3.4.19.14)
- L-Glutamate + 2 Oxidized ferredoxin + H2O <=> Ammonia + 2-Oxoglutarate + 2 Reduced ferredoxin + 2 H+ (R10086, EC 1.4.7.1)
- D-Ribose 5-phosphate + D-Glyceraldehyde 3-phosphate + L-Glutamine <=> Pyridoxal phosphate + L-Glutamate + 3 H2O + Orthophosphate (R10089, EC 4.3.3.6)
- 2'-Deamino-2'-hydroxyneamine + 2-Oxoglutarate <=> 2'-Deamino-2'-hydroxy-6'-dehydroparomamine + L-Glutamate (R10094, EC 2.6.1.94)
- UDP-2-acetamido-2-deoxy-alpha-D-ribo-hex-3-uluronate + L-Glutamate <=> UDP-2-acetamido-3-amino-2,3-dideoxy-alpha-D-glucuronate + 2-Oxoglutarate (R10141, EC 2.6.1.98)
- L-Glutamate <=> 3-Aminopentanedioate (R10153, EC 5.4.3.9)
- GDP-4-amino-4,6-dideoxy-alpha-D-mannose + 2-Oxoglutarate <=> GDP-4-dehydro-6-deoxy-D-mannose + L-Glutamate (R10460, EC 2.6.1.102)
- ATP + Citrate + L-Glutamate <=> ADP + Orthophosphate + beta-Citryl-L-glutamate (R10677, EC 6.3.1.17)
- ATP + N-Acetyl-L-aspartate + L-Glutamate <=> ADP + Orthophosphate + N-Acetylaspartylglutamate (R10678, EC 6.3.2.41, 6.3.2.42)
- 2 ATP + N-Acetyl-L-aspartate + 2 L-Glutamate <=> 2 ADP + 2 Orthophosphate + N-Acetylaspartylglutamylglutamate (R10679, EC 6.3.2.42)
- N-Acetylaspartylglutamate + H2O <=> N-Acetyl-L-aspartate + L-Glutamate (R10687, EC 3.4.17.21)
- N-Acetylaspartylglutamylglutamate + H2O <=> N-Acetylaspartylglutamate + L-Glutamate (R10688, EC 3.4.17.21)
- ATP + N-Acetylaspartylglutamate + L-Glutamate <=> ADP + Orthophosphate + N-Acetylaspartylglutamylglutamate (R10693, EC 6.3.2.42)
- Kanosamine 6-phosphate + 2-Oxoglutarate <=> 3-Dehydro-D-glucose 6-phosphate + L-Glutamate (R10698, EC 2.6.1.104)
- ATP + L-Glutamate + Aniline <=> ADP + Orthophosphate + N5-Phenyl-L-glutamine (R10772, EC 6.3.1.18)
- (2S,3S)-3-Methylphenylalanine + 2-Oxoglutarate <=> (3S)-2-Oxo-3-phenylbutanoate + L-Glutamate (R10845, EC 2.6.1.107, 2.6.1.57)
- ATP + Tyramine + L-Glutamate <=> ADP + Orthophosphate + gamma-Glutamyltyramine (R10902, EC 6.3.4.24)
- L-Glutamate + alpha-Aminoadipate carrier protein LysW + ATP <=> LysW-L-glutamate + ADP + Orthophosphate (R10929, EC 6.3.2.60, 6.3.2.-)
- LysW-L-glutamate 5-semialdehyde + L-Glutamate <=> LysW-L-ornithine + 2-Oxoglutarate (R10932, EC 2.6.1.-)
- (S)-2-Aminobutanoate + 2-Oxoglutarate <=> 2-Oxobutanoate + L-Glutamate (R10991, EC 2.6.1.42)
- ATP + L-Glutamate + (S)-2-Aminobutanoate <=> ADP + Orthophosphate + gamma-L-Glutamyl-L-2-aminobutyrate (R10993, EC 6.3.2.2)
- gamma-L-Glutamyl-S-(hercyn-2-yl)-L-cysteine S-oxide + H2O <=> S-(Hercyn-2-yl)-L-cysteine S-oxide + L-Glutamate (R11021, EC 3.5.1.118)
- Ribosylhopane + L-Glutamate <=> Aminobacteriohopanetriol + 2-Oxoglutarate (R11118)
- Kanamycin A + 2-Oxoglutarate <=> 6'-Oxokanamycin X + L-Glutamate (R11269, EC 2.6.1.94)
- Kanamycin B + 2-Oxoglutarate <=> 6'-Oxokanamycin C + L-Glutamate (R11270, EC 2.6.1.94)
- Paromomycin II + 2-Oxoglutarate <=> 6'''-Deamino-6'''-oxoparomomycin II + L-Glutamate (R11285, EC 2.6.1.-)
- 3''-Oxogentamicin A2 + L-Glutamate <=> 3''-Amino-3''-deoxygentamicin A2 + 2-Oxoglutarate (R11291, EC 2.6.1.-)
- 6'-Oxogentamicin X2 + L-Glutamate <=> Antibiotic JI-20A + 2-Oxoglutarate (R11297, EC 2.6.1.-)
- 6'-Oxo-G418 + L-Glutamate <=> Antibiotic JI-20Ba + 2-Oxoglutarate (R11298, EC 2.6.1.-)
- 6'-Oxo-G418 + L-Glutamate <=> Antibiotic JI-20B + 2-Oxoglutarate (R11299, EC 2.6.1.-)
- 8-Amino-3,8-dideoxy-D-manno-octulosonate + 2-Oxoglutarate <=> 8-Dehydro-3-deoxy-D-manno-octulosonate + L-Glutamate (R11395, EC 2.6.1.109)
- GDP-4-dehydro-6-deoxy-D-mannose + L-Glutamate <=> GDP-4-dehydro-3,6-dideoxy-alpha-D-mannose + 2-Oxoglutarate + Ammonia (R11409, EC 4.2.1.168)
- dTDP-4-amino-2,4-dideoxy-beta-L-xylose + 2-Oxoglutarate <=> dTDP-4-oxo-2-deoxy-beta-L-xylose + L-Glutamate (R11475, EC 2.6.1.-)
- ATP + Malonyl-[acyl-carrier protein] + L-Glutamine + H2O <=> AMP + Diphosphate + Malonamoyl-[acyl-carrier protein] + L-Glutamate (R11515, EC 6.3.5.-)
- N5-Phenyl-L-glutamine + H2O <=> L-Glutamate + Aniline (R11561, EC 3.5.1.123)
- 3-Aminobutanoyl-CoA + 2-Oxoglutarate <=> Acetoacetyl-CoA + L-Glutamate (R11607, EC 2.6.1.111)
- Nickel-sirohydrochlorin + 2 ATP + 2 L-Glutamine + 2 H2O <=> Nickel-sirohydrochlorin a,c-diamide + 2 ADP + 2 L-Glutamate + 2 Orthophosphate (R11627, EC 6.3.5.12)
- O-Phospho-L-serine + L-Glutamate <=> N-[(2S)-2-Amino-2-carboxyethyl]-L-glutamate + Orthophosphate (R11705, EC 2.5.1.140)
- (E)-1-(Glutathione-S-yl)-omega-(methylthio)alkylhydroximate + H2O <=> (E)-1-(L-Cysteinylglycine-S-yl)-N-hydroxy-omega-(methylsulfanyl)alkane-1-imine + L-Glutamate (R11792, EC 3.4.19.16)
- S-[(E)-N-Hydroxy(indol-3-yl)acetimidoyl]-L-glutathione + H2O <=> (E)-1-(L-Cysteinylglycine-S-yl)-N-hydroxy-2-(1H-indol-3-yl)ethane-1-imine + L-Glutamate (R11793, EC 3.4.19.16)
- (Glutathione-S-yl)(1H-indol-3-yl)acetonitrile + H2O <=> (L-Cysteinylglycine-S-yl)(1H-indol-3-yl)acetonitrile + L-Glutamate (R11794, EC 3.4.19.16)
- S-[(Z)-N-Hydroxy(phenyl)acetimidoyl]-L-glutathione + H2O <=> (Z)-1-(L-Cysteinylglycine-S-yl)-N-hydroxy-2-phenylethane-1-imine + L-Glutamate (R11795, EC 3.4.19.16)
- L-Glutamate + FMN + Oxygen + H2O + 3 Acceptor <=> 2-Oxoglutarate + 8-Amino-8-demethylriboflavin 5'-phosphate + CO2 + 3 Reduced acceptor (R11960, EC 2.6.1.114)
- L-Glutamate + 8-Carboxy-8-demethylriboflavin 5'-phosphate + H2O + 2 Acceptor <=> 2-Oxoglutarate + 8-Amino-8-demethylriboflavin 5'-phosphate + CO2 + 2 Reduced acceptor (R11963, EC 2.6.1.114)
- Cadaverine + 2-Oxoglutarate <=> 5-Aminopentanal + L-Glutamate (R12214, EC 2.6.1.82)
- N5-(Cytidine 5'-diphosphoramidyl)-L-glutamine + H2O <=> Cytidine 5'-diphosphoramidate + L-Glutamate (R12251, EC 3.5.1.129)
- ATP + UDP-N-acetylmuramoyl-L-alanine + L-Glutamate <=> ADP + Orthophosphate + UDP-N-acetyl-alpha-D-muramoyl-L-alanyl-L-glutamate (R12272, EC 6.3.2.53)
- N3-Fumaroyl-L-2,3-diaminopropanoate + L-Glutamine + ATP + H2O <=> 3-{[(2E)-4-Amino-4-oxobut-2-enoyl]amino}-L-alanine + L-Glutamate + AMP + Diphosphate (R12352, EC 6.3.5.-)
- L-Propargylglycine + L-Glutamate <=> gamma-L-Glutamyl-L-propargylglycine (R12410, EC 6.3.2.-)
- L-gamma-Glutamyl-(3R)-L-beta-ethynylserine + H2O <=> L-beta-Ethynylserine + L-Glutamate (R12412)
- UDP-N-acetyl-D-galactosaminuronic acid + ATP + L-Glutamine + H2O <=> UDP-2-acetamido-2-deoxy-alpha-D-galacturonamide + AMP + L-Glutamate + Diphosphate (R12590, EC 6.3.5.-)
- UDP-2-acetamido-2,6-dideoxy-beta-L-arabino-hexos-4-ulose + L-Glutamate <=> UDP-4-amino-4,6-dideoxy-N-acetyl-beta-L-idosamine + 2-Oxoglutarate (R12606, EC 2.6.1.-)
- L-Glutamate + 2-Oxoglutarate + Oxygen <=> (3R)-3-Hydroxy-L-glutamate + Succinate + CO2 (R12663, EC 1.14.11.76)
- L-Kynurenine + 2-Oxoglutarate <=> 4-Hydroxy-2-quinolinecarboxylic acid + L-Glutamate + H2O (R12688, EC 2.6.1.7)
- ATP + L-Glutamate <=> Diphosphate + (L-Glutamyl)adenylate (R12728, EC 6.2.1.68)
- ATP + L-Glutamate + Peptidyl-carrier protein <=> AMP + Diphosphate + L-Glutamyl-[peptidyl-carrier protein] (R12730, EC 6.2.1.68)
- UDP-2-acetamido-4-dehydro-2,6-dideoxyglucose + L-Glutamate <=> UDP-AATGal + 2-Oxoglutarate (R12906, EC 2.6.1.-)
- UDP-2-acetamido-3-amino-2,3-dideoxy-alpha-D-glucopyranose + 2-Oxoglutarate <=> UDP-2-acetamido-3-dehydro-2-deoxy-alpha-D-glucopyranose + L-Glutamate (R12936, EC 2.6.1.122)
- Chorismate + 2 L-Glutamine + H2O <=> 4-Amino-4-deoxychorismate + 2 L-Glutamate + Ammonia (R12939, EC 2.6.1.123)
- N-Acetyl-L-glutamate <=> L-Glutamate (R13098)
- L-Glutamate 5-semialdehyde + NADP+ + H2O <=> L-Glutamate + NADPH + H+ (R13148, EC 1.2.1.88)
- L-Arginine + 2-Oxoglutarate <=> 5-Guanidino-2-oxopentanoate + L-Glutamate (R13305, EC 2.6.1.125)
- UDP-2-acetamido-4-dehydro-2,6-dideoxyglucose + L-Glutamate <=> UDP-2-acetamido-4-amino-2,4,6-trideoxy-D-galactose + 2-Oxoglutarate (R13442, EC 2.6.1.-)
- L-Glutamate <=> L-Glutamate 5-semialdehyde (R13554)

Pathways:
- Arginine biosynthesis (map00220)
- Alanine, aspartate and glutamate metabolism (map00250)
- Arginine and proline metabolism (map00330)
- Carbapenem biosynthesis (map00332)
- Histidine metabolism (map00340)
- Taurine and hypotaurine metabolism (map00430)
- D-Amino acid metabolism (map00470)
- Glutathione metabolism (map00480)
- Neomycin, kanamycin and gentamicin biosynthesis (map00524)
- Glyoxylate and dicarboxylate metabolism (map00630)
- Butanoate metabolism (map00650)
- C5-Branched dibasic acid metabolism (map00660)
- Porphyrin metabolism (map00860)
- Nitrogen metabolism (map00910)
- Aminoacyl-tRNA biosynthesis (map00970)
- Biosynthesis of various siderophores (map00975)
- Biosynthesis of various antibiotics (map00998)
- Biosynthesis of plant secondary metabolites (map01060)
- Biosynthesis of alkaloids derived from ornithine, lysine and nicotinic acid (map01064)
- Metabolic pathways (map01100)
- Biosynthesis of secondary metabolites (map01110)
- Microbial metabolism in diverse environments (map01120)
- Carbon metabolism (map01200)
- 2-Oxocarboxylic acid metabolism (map01210)
- Biosynthesis of amino acids (map01230)
- Biosynthesis of cofactors (map01240)
- ABC transporters (map02010)
- Two-component system (map02020)
- FoxO signaling pathway (map04068)
- Phospholipase D signaling pathway (map04072)
- Neuroactive ligand-receptor interaction (map04080)
- Neuroactive ligand signaling (map04082)
- Ferroptosis (map04216)
- Gap junction (map04540)
- Circadian entrainment (map04713)
- Long-term potentiation (map04720)
- Synaptic vesicle cycle (map04721)
- Retrograde endocannabinoid signaling (map04723)
- Glutamatergic synapse (map04724)
- GABAergic synapse (map04727)
- Long-term depression (map04730)
- Taste transduction (map04742)
- Proximal tubule bicarbonate reclamation (map04964)
- Protein digestion and absorption (map04974)
- Amyotrophic lateral sclerosis (map05014)
- Huntington disease (map05016)
- Spinocerebellar ataxia (map05017)
- Pathways of neurodegeneration - multiple diseases (map05022)
- Cocaine addiction (map05030)
- Amphetamine addiction (map05031)
- Nicotine addiction (map05033)
- Alcoholism (map05034)
- Prostate cancer (map05215)
- Central carbon metabolism in cancer (map05230)

Modules:
- Proline biosynthesis, glutamate => proline (M00015)
- GABA (gamma-Aminobutyrate) shunt (M00027)
- Ornithine biosynthesis, glutamate => ornithine (M00028)
- Histidine degradation, histidine => N-formiminoglutamate => glutamate (M00045)
- Glutathione biosynthesis, glutamate => glutathione (M00118)
- Heme biosynthesis, plants and bacteria, glutamate => heme (M00121)
- Photorespiration (M00532)
- Methylaspartate cycle (M00740)
- Ornithine biosynthesis, mediated by LysW, glutamate => ornithine (M00763)
- Arginine biosynthesis, glutamate => acetylcitrulline => arginine (M00845)
- Arginine succinyltransferase pathway, arginine => glutamate (M00879)
- Proline degradation, proline => glutamate (M00970)
- Schizokinen biosynthesis, glutamate => schizokinen (M01054)
- Ergothioneine biosynthesis, bacteria, histidine => ergothioneine (M01062)

Networks:
- Urea cycle (nt06010)
- Glutathione biosynthesis (nt06026)
- Glycine, serine and arginine metabolism (nt06033)
- Histidine metabolism (nt06037)
- Alzheimer disease (nt06460)
- Huntington disease (nt06461)
- Spinocerebellar ataxia (nt06462)
- Parkinson disease (nt06463)
- Amyotrophic lateral sclerosis (nt06464)
- Prion disease (nt06465)
- Pathways of neurodegeneration (nt06466)
- Ferroptosis (nt06525)
- Calcium signaling (nt06528)
- Neuroactive ligand signaling (nt06544)

Classification:
- Compounds with biological roles > Peptides > Amino acids > Common amino acids
- Compounds with biological roles > Hormones and transmitters > Neurotransmitters > Amino acids

Comment:
- Same as: D00007

Cross-references:
- CAS: 56-86-0
- PubChem: 3327
- ChEBI: 16015
- KNApSAcK: C00001358
- PDB-CCD: GGL[PDBj] GLU[PDBj]
- J-GLOBAL: J9.171E
